Pathway figure: The biochemical pathway of RFO synthesis up to Stachyose
Paper: Significance of galactinol and raffinose family oligosaccharide synthesis in plants. Sonali Sengupta, et al. Front Plant Sci. 2015;6:656. PMC4549555, F1

Caption: The biochemical pathway of RFO synthesis up to Stachyose. Compounds are shown with KEGG numbers.
